2,3,4,7,8-pentachlorodibenzofuran
Mus musculus, Comparative Toxicogenomics Database, MeSH C038890

2,3,4,7,8-pentachlorodibenzofuran results in increased expression of mRNA:
- Cyp1a1, Cyp1a2, Cyp1b1 (PMID 23674508)
- Ugt1a1 (PMID 24713691)

2,3,4,7,8-pentachlorodibenzofuran results in decreased activity of protein:
- Egfr, Nr3c1 (PMID 2718174)

2,3,4,7,8-pentachlorodibenzofuran results in increased activity of protein:
- Ahr (PMID 21775728)

2,3,4,7,8-pentachlorodibenzofuran results in decreased expression of mRNA:
- Ttr (PMID 24713691)

Interactions in context:
- CYP1A2 protein affects the abundance of 2,3,4,7,8-pentachlorodibenzofuran (PMID 10448125, 9240455)

Effects on cell and tissue processes:
- 2,3,4,7,8-pentachlorodibenzofuran results in decreased immunoglobulin production involved in immunoglobulin-mediated immune response, in Serum (PMID 24713691)
